Pathway figure: Emerging therapeutic targets for neurofibromatosis type 1 (NF1)
Paper: Emerging therapeutic targets for neurofibromatosis type 1 (NF1). James A. Walker, et al. Expert Opin Ther Targets. ;22(5):419-437. PMC7017752, F5
Candidate Homo sapiens genes, from OCR of the figure and alias matching: SMN1, NF1

Caption: 1) Clinical examination of patients combined with molecular analyses is beginning to reveal NF1 genotype-phenotype correlations - findings that may define novel functions of neurofibromin and identify new therapeutic targets. In addition, genome-wide association studies (GWAS) offer a platform to identify genetic modifiers, which will facilitate the identification of novel targets and biomarkers. Understanding the effect of environmental factors and hormones on NF1 disease progression may also reveal novel treatments. 2) Patient-derived biopsies will aid in the generation of: a) induced pluripotent stem cells (iPSCs) to allow development of patient and cell-specific models and give insights for new targets and biomarkers for different NF1 clinical manifestations; b) tumor-specific cell lines and animal models accurately reflecting the human disease that will permit improved screening of small molecule inhibitors; c) patient-derived cell line models will facilitate cellular pathway analysis (in particular RAS pathway and its upstream and downstream effectors (including receptor tyrosine kinases and micro RNAs) identification of therapeutic targets and biomarkers, and will also allow the testing of novel drugs including small molecule inhibitors prior to their use in clinical trials; d) synthetic lethal screening (using CRISPR libraries) could be exploited to devise therapies to selectively kill NF1-deficient tumors; e) immune profiling leading to immunotherapy and generation of novel biomarkers for NF1-associated tumors. 3) Gene therapy approaches focus on antisense oligonucleotides (ASOs) and nonsense suppression, whereas potential correction of mutations via gene editing offers a possibility of restoring endogenous NF1 gene function, thereby providing a long-term solution for NF1 patients. Highlighted boxes: clinical studies/biopsies (orange), genetic analysis and screening (green), disease models (blue), new insights into basic NF1 biology (red), potential therapeutic approaches and clinical treatments (yellow).
